RKM5 (SGD:S000004127)
GO-CAM causal activity model. Organism: Saccharomyces cerevisiae S288C.

Annotated activities:
- RKM5 has S-adenosylmethionine-dependent methyltransferase activity [match to sequence model: PMID 19351663]
- RKM5 acts in positive regulation of translational fidelity [mutant phenotype: PMID 26801560]
Other statements:
- RKM5 has no recorded location [no data found: GO_REF:0000015]